A KEGG ortholog group

Pathways
ABC transporters (map02010)
Two-component system (map02020)
Tuberculosis (map05152)

Functional classification
KEGG Orthology (KO) > Brite Hierarchies > Protein families: signaling and cellular processes > Transporters
Transporters > ABC transporters, prokaryotic type > Phosphate and amino acid transporters > Phosphate transporter

This ortholog is phosphate transport system substrate-binding protein.
KEGG ortholog K02040
Symbol: pstS

Genes in model organisms
Escherichia coli K-12 MG1655: pstS
Bacillus subtilis subsp. subtilis 168: pstS
Mycobacterium tuberculosis H37Rv: pstS3, pstS2, pstS1
Pseudomonas aeruginosa PAO1: PA2548, pstS
Synechocystis sp. PCC 6803: sll0540, sphX, pstS

Cross-references
COG: COG0226
TC: 3.A.1.7

References
Braibant M et al. Identification of a second Mycobacterium tuberculosis gene cluster encoding proteins of an ABC phosphate transporter. FEBS Lett 394:206-12 (1996) PMID:8843165
Nikata T et al. Molecular analysis of the phosphate-specific transport (pst) operon of Pseudomonas aeruginosa. Mol Gen Genet 250:692-8 (1996) PMID:8628229
Lefevre P et al. Three different putative phosphate transport receptors are encoded by the Mycobacterium tuberculosis genome and are present at the surface of Mycobacterium bovis BCG. J Bacteriol 179:2900-6 (1997) PMID:9139906
Braibant M et al. A Mycobacterium tuberculosis gene cluster encoding proteins of a phosphate transporter homologous to the Escherichia coli Pst system. Gene 176:171-6 (1996) PMID:8918249
Webb DC et al. Mutational analysis of the Escherichia coli phosphate-specific transport system, a member of the traffic ATPase (or ABC) family of membrane transporters. A role for proline residues in transmembrane helices. J Biol Chem 267:24661-8 (1992) PMID:1447208
